A compound

Properties:
* Formula: C6H2Cl4O2
* Exact mass: 245.8809
* Mol weight: 247.88

Reactions:
* this compound + 2 Glutathione <=> 2,3,6-Trichlorohydroquinone + Glutathione disulfide + Hydrochloric acid (R05402, EC 1.21.4.5)
* 2,3,5,6-Tetrachlorophenol + NADPH + H+ + Oxygen <=> this compound + NADP+ + H2O (R07191, EC 1.14.13.50)
* this compound + NAD+ <=> Chloranil + NADH + H+ (R11585, EC 1.1.1.404)

Pathways:
* Chlorocyclohexane and chlorobenzene degradation (map00361)
* Metabolic pathways (map01100)
* Microbial metabolism in diverse environments (map01120)
* Chemical carcinogenesis - reactive oxygen species (map05208)

Networks:
* CYP-mediated ROS formation (cancer) (nt06251)

Name of this compound: Tetrachlorohydroquinone
KEGG compound C03434
Also called: 2,3,5,6-Tetrachlorohydroquinone

Cross-references:
* CAS: 87-87-6
* PubChem: 6261
* ChEBI: 17042
* KNApSAcK: C00007485
* J-GLOBAL: J54.019F
